L-lysine biosynthesis via DAP pathway in Psychromonas ingrahamii (strain DSM 17664 / CCUG 51855 / 37)

Class: Amino-acid biosynthesis

Sub-pathway: (S)-tetrahydrodipicolinate from L-aspartate
Step 3 of 4: 4-hydroxy-tetrahydrodipicolinate synthase, gene dapA (Ping_1860), UniProt A1SVX2, EC 4.3.3.7
  L-aspartate 4-semialdehyde + pyruvate = (2S,4S)-4-hydroxy-2,3,4,5-tetrahydrodipicolinate + H2O + H(+) [RHEA:34171]
  Location: Cytoplasm
  Evidence for the pathway: by sequence model

Sub-pathway: LL-2,6-diaminopimelate from (S)-tetrahydrodipicolinate (succinylase route)
Step 3 of 3: Succinyl-diaminopimelate desuccinylase, gene dapE (Ping_2443), UniProt A1SXF9, EC 3.5.1.18
  N-succinyl-(2S,6S)-2,6-diaminopimelate + H2O = (2S,6S)-2,6-diaminopimelate + succinate [RHEA:22608]
  Cofactors: Zn(2+), Co(2+)
  Evidence for the pathway: by sequence model

Sub-pathway: DL-2,6-diaminopimelate from LL-2,6-diaminopimelate
Step 1 of 1: Diaminopimelate epimerase, gene dapF (Ping_0040), UniProt A1SQZ9, EC 5.1.1.7
  (2S,6S)-2,6-diaminopimelate = meso-2,6-diaminopimelate [RHEA:15393]
  Location: Cytoplasm
  Evidence for the pathway: by sequence model
